Pathway figure: IRS acetylation by abnormal cytoplasm-appearing P300 causes insulin resistance
Paper: Alterations of Gut Microbiota by Overnutrition Impact Gluconeogenic Gene Expression and Insulin Signaling. Ling He. Int J Mol Sci. 2021 Feb;22(4):2121. PMC7924631, F2
Possible Homo sapiens genes, matched automatically to the figure's text: INS, IRS1, IRS2, FOXO1, CRTC2

Caption: IRS acetylation by abnormal cytoplasm-appearing P300 causes insulin resistance. (A) Insulin-mediated activation of PI3K-AKT signaling leads to FOXO1 phosphorylation, nuclear exclusion and degradation, subsequently inhibition of gluconeogenic gene expression in the liver. (B, C) Overnutrition induced abnormal cytoplasm-appearing P300 acetylates IRS1 and IRS2 to disrupt their association with insulin receptors and insulin signaling. FOXO1 cannot be phosphorylated by AKT (B), leading to its nuclear accumulation and stimulation of overexpression of the gluconeogenic gene in the liver (C). The solid arrows indicate the direct effects, the dashed arrows indicate indirect effects, and the crossed line indicates the blockade of the pathway.
